CueR regulon
Vibrio fischeri ES114, RegPrecise 3

Biological process: Copper resistance
Effector: Copper ion, (Cu+)
Regulator family: MerR
Regulator locus tag: VF_0782
Regulog: CueR - Vibrionales
Regulator type: Transcription factor
Regulation mode: activator (repressor)
Size: 8 genes in 3 operons
Method: comparative genomics reconstruction; positions are relative to the first gene's start codon

Regulated operons:
Operon copA-copG
  Site: ACCTTCCATTAACTGTAAGGT at -60 (score 5.5)
  copA (VF_0781): Copper-translocating P-type ATPase (EC 3.6.3.4)
  copG (VF_0780): Predicted metal-binding protein
Operon VCA0262-cusC-cusB-cusA-cusF
  Site: ACCTTCCCCTAAGTGGAGGCT at -50 (score 5.5)
  VCA0262 (VF_A0442): Conserved hypothetical protein
  cusC (VF_A0443): Heavy metal RND efflux outer membrane protein, CzcC family
  cusB (VF_A0444): Cobalt/zinc/cadmium efflux RND transporter, membrane fusion protein, CzcB family
  cusA (VF_A0445): Cation efflux system protein CusA, transmembrane protein
  cusF (VF_A0446): putative blue copper protein
Operon cueR
  Site: ACCTTACAGTTAATGGAAGGT at -46 (score 5.5)
  cueR (VF_0782): Copper-responsive transcriptional regulator, MerR family
